Organism: Homo sapiens

Regulation collected from pathway and interaction resources:
1. EGFR (Epidermal growth factor receptor) acts on [this gene product] [CancerCellMap, HPRD, NetPath, PhosphoPoint, Wang; PMID 12577067]
2. E2F4 (Transcription factor E2F4) regulates transcription of [this gene product] [HTRIdb; PMID 17531812]
3. FOXA1 (Hepatocyte nuclear factor 3-alpha) induces transcription of [this gene product] [PAZAR, SIGNOR, TRRUST, DoRothEA confidence A; PMID 20043065]
4. TAL1 (T-cell acute lymphocytic leukemia protein 1) induces transcription of [this gene product] [TRRUST, DoRothEA confidence D; PMID 20140202]
5. hsa-miR-145 targets the mRNA of [this gene product] [miRecords; PMID 19378336]
6. Binding partners, no direction known: GAB2 [Cui2007, Wang]; GRB2 [DOMINO, NetPath, SPIKE, Wang; PMID 12577067, 17145710]; HMGB1 [BioGRID, HINT, IntAct; PMID 31694235, 32867128, 29721183]; HSPA1A [HPRD, SPIKE; PMID 11888936, 16713569]; KRT17 [HPRD, NetPath; PMID 11591653, 12577067]

Intercellular roles and location: ecm, intracellular
NetPath pathways: Epidermal growth factor receptor (EGFR)

Target: KRT7
Identifier: P08729
Protein name: Keratin, type II cytoskeletal 7